ZDHHC15, zinc finger, DHHC-type containing 15 (Homo sapiens)
============================================================

Lipid-related gene in the LIPID MAPS Proteome Database (LMP006281). Gene ID 158866. UniProt Q96MV8.

Synonyms: MRX91
Map Location: Xq13.3
EC Number: 2.3.1.225
Summary: The protein encoded by this gene belongs to the DHHC palmitoyltransferase family. Mutations in this gene are associated with mental retardatio X-linked type 91 (MRX91). Alternatively spliced transcript variants encoding different isoforms have been found for this gene. [provided by RefSeq, Sep 2009]
Catalytic Activity: Palmitoyl-CoA + [protein]-L-cysteine = [protein]-S-palmitoyl-L-cysteine + CoA.
Disease: Mental retardation, X-linked 91 (MRX91) [MIM
Function: Palmitoyltransferase specific for GAP43 and DLG4/PSD95.
Ptm: Autopalmitoylated.
Similarity: Belongs to the DHHC palmitoyltransferase family.
Similarity: Contains 1 DHHC-type zinc finger.
Subcellular Location: Membrane ; Multi-pass membrane protein .
Tissue Specificity: Expressed in placenta, liver, lung, kidney, heart and brain.
GO function: palmitoyltransferase activity (IDA); protein-cysteine S-palmitoyltransferase activity (IEA); zinc ion binding (IEA)
GO process: establishment of protein localization (IEA); protein palmitoylation (IDA); synaptic vesicle maturation (IEA)
GO component: extracellular vesicular exosome (IDA); Golgi apparatus (IDA); integral component of membrane (IEA)
Domains: Zinc finger, DHHC-type, palmitoyltransferase